# Acetylcholine chloride
KEGG compound C08201

Properties:
* Formula: C7H16NO2. Cl
* Exact mass: 181.0870
* Mol weight: 181.66

Comment:
* Same as: D00999

Cross-references:
* CAS: 60-31-1
* PubChem: 10400
* ChEBI: 2417
* J-GLOBAL: J231.275A
